MEG9 (Homo sapiens): relations recorded in Comparative Toxicogenomics Database

MEG9 is affected by bisphenol A [PMID 31601247, 31715268]; fulvestrant [PMID 31601247]; monobenzyl phthalate [PMID 29385630].